Organism: Alkalilimnicola ehrlichii (strain ATCC BAA-1101 / DSM 17681 / MLHE-1)

Sub-pathway: heme O from protoheme
Step 1 of 1: Protoheme IX farnesyltransferase, gene cyoE (Mlg_0301), UniProt Q0ABY1, EC 2.5.1.141
  heme b + (2E,6E)-farnesyl diphosphate + H2O = Fe(II)-heme o + diphosphate [RHEA:28070]
  Location: Cell inner membrane; Multi-pass membrane protein
  Evidence for the pathway: by sequence model

Pathway: heme O biosynthesis (porphyrin-containing compound metabolism) in Alkalilimnicola ehrlichii (strain ATCC BAA-1101 / DSM 17681 / MLHE-1).
